Peptidoglycan biosynthesis in Lacticaseibacillus casei
Subsystem of Koduru2022 - Lactobacillus casei subsp. casei ATCC 393 (BioModels MODEL2210190001), a genome-scale metabolic model of Lacticaseibacillus casei. It holds 16 reactions and 13 genes.

1. D-alanyl-aminopeptidase, EC 3.4.17.14
   D Alanyl D alanine + H2O -> 2 D-Alanine  (cytoplasm)
   Genes: COBRAProtein91 or COBRAProtein92

2. D-alanyl-D-alanine carboxypeptidase, EC 3.4.17.8
   H2O + UDP-N-acetylmuramoyl-L-alanyl-D-glutamyl-meso-2,6-diaminopimeloyl-D-alanyl-D-alanine <-> D-Alanine + UDP-N-acetylmuramoyl-L-alanyl-D-gamma-glutamyl-meso-2,6-diaminopimelate-D-alanine  (cytoplasm)
   Genes: COBRAProtein612

3. UDP-N-acetylmuramoyl-L-alanyl-D-glutamate-lysine synthetase (alpha-glutamate), EC 6.3.2.7
   ATP + L-Lysine + UDP-N-acetylmuramoyl-L-alanyl-D-glutamate -> ADP + 2 H+ + Phosphate + UDP-N-acetylmuramoyl-L-alanyl-D-glutamyl-L-lysine  (cytoplasm)
   Genes: COBRAProtein548

4. UDP N acetylmuramoyl L alanyl D glutamyl L lysyl D alanyl D alanine synthetase alpha glutamate, EC 6.3.2.10
   D Alanyl D alanine + ATP + UDP-N-acetylmuramoyl-L-alanyl-D-glutamyl-L-lysine -> ADP + Phosphate + UDP-N-acetylmuramoyl-L-alanyl-D-glutamyl-L-lysy-D-alanyl-D-alanine  (cytoplasm)
   Genes: COBRAProtein563

5. phospho N acetylmuramoyl pentapeptide transferase alpha glutamate, EC 2.7.8.13
   UDP-N-acetylmuramoyl-L-alanyl-D-glutamyl-L-lysy-D-alanyl-D-alanine + Undecaprenyl phosphate -> Undecaprenyl diphospho N acetylmuramoyl L alanyl D glutamyl L lysyl D alanyl D alanine + UMP  (cytoplasm)

6. UDP N acetylglucosamine N acetylmuramyl pentapeptide pyrophosphoryl undecaprenol N acetylglucosamine transferase, EC 2.4.1.227
   Undecaprenyl diphospho N acetylmuramoyl L alanyl D glutamyl L lysyl D alanyl D alanine + UDP-N-acetyl-D-glucosamine -> H+ + Undecaprenyl diphospho N acetylmuramoyl N acetylglucosamine L alanyl D glutamyl L lysyl D alanyl D alanine + UDP  (cytoplasm)
   Genes: COBRAProtein553

7. peptidoglycan glycosyltransferase, EC 2.4.1.129
   Undecaprenyl diphospho N acetylmuramoyl N acetylglucosamine L alanyl D glutamyl L lysyl D alanyl D alanine -> peptido_LCA + Undecaprenyl diphosphate  (cytoplasm)
   Genes: (COBRAProtein26 and COBRAProtein28 and COBRAProtein25) or (COBRAProtein26 and COBRAProtein28 and COBRAProtein27)

8. undecaprenyl-diphosphatase, EC 3.6.1.27
   H2O + Undecaprenyl diphosphate -> H+ + Phosphate + Undecaprenyl phosphate  (cytoplasm)
   Genes: COBRAProtein557

9. phospho-N-acetylmuramoyl-pentapeptide-transferase (meso-2, EC 2.7.8.13
   Undecaprenyl phosphate + UDP-N-acetylmuramoyl-L-alanyl-D-glutamyl-meso-2,6-diaminopimeloyl-D-alanyl-D-lactate -> Undecaprenyl-diphospho-N-acetylmuramoyl-L-alanyl-D-glutamyl-meso-2,6-diaminopimeloyl-D-alanyl-D-lactate + UMP  (cytoplasm)
   Genes: COBRAProtein437

10. UDP-N-acetylglucosamine-N-acetylmuramyl-(pentapeptide)pyrophosphoryl-undecaprenol N-acetylglucosamine transferase, EC 2.4.1.227
   UDP-N-acetyl-D-glucosamine + Undecaprenyl-diphospho-N-acetylmuramoyl-L-alanyl-D-glutamyl-meso-2,6-diaminopimeloyl-D-alanyl-D-lactate -> H+ + Undecaprenyl-diphospho-N-acetylmuramoyl-(N-acetylglucosamine)-L-alanyl-D-glutamyl-meso-2,6-diaminopimeloyl-D-alanyl-D-lactate + UDP  (cytoplasm)
   Genes: COBRAProtein553

11. peptidoglycan glycosyltransferase, EC 2.4.1.129
   Undecaprenyl-diphospho-N-acetylmuramoyl-(N-acetylglucosamine)-L-alanyl-D-glutamyl-meso-2,6-diaminopimeloyl-D-alanyl-D-lactate -> peptidoglycan with D-lac as C-terminal residue to form pentadepsipeptide + Undecaprenyl diphosphate  (cytoplasm)
   Genes: (COBRAProtein26 and COBRAProtein28 and COBRAProtein25) or (COBRAProtein26 and COBRAProtein28 and COBRAProtein27)

12. UDP-N-acetylglucosamine 1-carboxyvinyltransferase, EC 2.5.1.7
   Phosphoenolpyruvate + UDP-N-acetyl-D-glucosamine -> Phosphate + UDP-N-acetyl-3-O-(1-carboxyvinyl)-D-glucosamine  (cytoplasm)
   Genes: COBRAProtein552

13. undecaprenyldiphospho-muramoylpentapeptide beta-N-acetylglucosaminyltransferase, EC 2.4.1.227
   Undecaprenyl-diphospho-N-acetylmuramoyl-L-alanyl-gamma-D-glutamyl-L-lysyl-D-alanyl-D-alanine + UDP-N-acetyl-D-glucosamine -> H+ + Undecaprenyl-diphospho-N-acetylmuramoyl-(N-acetylglucosamine)-L-alanyl-gamma-D-glutamyl-L-lysyl-D-alanyl-D-alanine + UDP  (cytoplasm)
   Genes: COBRAProtein553

14. undecaprenol kinase, EC 2.7.1.66
   ATP + Undecaprenol -> ADP + H+ + Undecaprenyl phosphate  (cytoplasm)
   Genes: COBRAProtein557

15. UDP-N-acetylmuramoyl-L-alanyl-D-glutamyl-L-lysine:alanyl-D-alanine ligase (ADP-forming), EC 6.3.2.10
   D Alanyl D alanine + ATP + UDP-N-acetylmuramoyl-L-alanyl-gamma-D-glutamyl-L-lysine -> ADP + H+ + Phosphate + UDP-N-acetylmuramoyl-L-alanyl-gamma-D-glutamyl-L-lysyl-D-alanyl-D-alanine  (cytoplasm)
   Genes: COBRAProtein563

16. serine-type D-Ala-D-Ala carboxypeptidase, EC 3.4.16.4
   H2O + peptido1_LCA -> D-Alanine + peptido_LCA  (cytoplasm)
   Genes: COBRAProtein612

Genes: COBRAProtein26, COBRAProtein28, COBRAProtein25, COBRAProtein27, COBRAProtein91, COBRAProtein92, COBRAProtein437, COBRAProtein548, COBRAProtein552, COBRAProtein553, COBRAProtein557, COBRAProtein563, COBRAProtein612